Regulog: Daci_1890 - Comamonadaceae
Species: Comamonadaceae
Database: RegPrecise 3
Regulator family: GntR/MocR
Regulator type: Transcription factor
Genomes: Delftia acidovorans SPH-1 (1 genes); Comamonas testosteroni KF-1 (1 genes)
Most common sites: TTCTGTAGTGG-(8)-GCATAACAGTT-(6)-AATTGTATTGG, TTCTGTACTGG-(7)-TGAATACAGTT-(6)-AACTGTGCTGT

Regulated gene orthologs, most conserved first:
- COG697 (Permease of the drug/metabolite transporter (DMT) superfamily, COG697(RhaT)): 2 of 2 genomes (Daci_1891, CtesDRAFT_0888)
